Early programming of reproductive health and fertility: novel neuroendocrine mechanisms and implications in reproductive medicine
Early programming of reproductive health and fertility: novel neuroendocrine mechanisms and implications in reproductive medicine. Miguel Angel Sánchez-Garrido, et al. Hum Reprod Update. 2022 May-Jun;28(3):346-375. PMC9071071, F3

Epigenetic mechanisms of early programming of reproductive function. The upper panel shows the proposed roles of PcG and TrxG regulatory factors on the E1 for regulation of the pubertal transition. Activity of Kiss1 promoter is defined by the balance between PcG and TrxG regulatory components. A predominance of PcG elements during the juvenile period down-regulates Kiss1 expression, while removal of PcG factors EDD and CBX7 during pubertal transition, together with recruitment of TrxG elements at the Kiss1 promoter, changes the chromatin landscape into a permissive configuration, leading to increased Kiss1 transcription and puberty onset. The middle panel is a schematic of the epigenetic mechanisms for metabolic modulation of Kiss1 expression at puberty. Early postnatal overnutrition causes a premature eviction of the repressors, SIRT1 and EED, from the Kiss1 promoter. Conversely, early undernutrition is linked to persistence of SIRT1 and EED at the Kiss1 promoter, thereby causing suppression of Kiss1 expression. In the lower left panel, the proposed mechanism for the effects of EDCs, such as bisphenol A, on reproductive function is depicted. Besides transcriptional control via binding to sex steroid receptors, such as ER, early exposures to EDCs can also alter DNMT expression and the activity of histone acetyltransferases in the hypothalamus, and evoke changes in the subcellular location of Tet2, involved in the initiation of DNA demethylation, which modify histone tail methylation. EDCs can also affect hypothalamic expression of Kiss1 and ERα, via modulation of PcG members, EED and CBX-7. Finally, in the lower right panel, the proposed regulation by neonatal exposures to androgens or estrogens of the miRNA pathway, Lin28/Lin28B, as putative modulator of puberty, is depicted. CBX-7, chromobox protein homolog 7; DNMT, DNA methyltransferase; E1, kiss1 promoter; EDCs, endocrine disrupting chemicals; EED, embryonic ectoderm development; ER, estrogen receptor; Erα, estrogen receptor alpha; PcG, polycomb Group; SIRT1, sirtuin 1; Tet2, tet methylcytosine dioxygenase 2; TrxG, trithorax Group. Figure created with BioRender.

Automatic matches of the figure's words to Homo sapiens gene names (unchecked): CBX7, EED, SIRT1, KISS1
